Poly-(R)-3-hydroxybutanoate biosynthesis in Rhizobium etli (strain ATCC 51251 / DSM 11541 / JCM 21823 / NBRC 15573 / CFN 42)

Class: Biopolymer metabolism

Member: Poly(3-hydroxyalkanoate) polymerase subunit PhaC, gene phaC (RHE_CH01875), UniProt Q52728, EC 2.3.1.-
  (3R)-3-hydroxybutanoyl-CoA + [(3R)-hydroxybutanoate](n) = [(3R)-hydroxybutanoate](n+1) + CoA [RHEA:15405]
  Location: Cytoplasm
